CtsR regulon
Streptococcus dysgalactiae subsp. equisimilis GGS_124, RegPrecise 3

Biological process: Heat shock response
Effector: Heat shock
Regulator family: CtsR
Regulator locus tag: SDEG_2043
Regulog: CtsR - Streptococcaceae
Regulator type: Transcription factor
Regulation mode: repressor
Size: 5 genes in 4 operons
Method: comparative genomics reconstruction; positions are relative to the first gene's start codon

Regulated operons:
- clpP. Site: TATCATTTGACCTTTCTTGACCAA at -125 (score 6.5). Genes: clpP (SDEG_0439): ATP-dependent Clp protease proteolytic subunit (EC 3.4.21.92).
- clpE. Site: TAAAGTTTGACCATTTTTGACTAA at -62 (score 6.7). Genes: clpE (SDEG_1496): ATP-dependent Clp protease, ATP-binding subunit ClpE.
- groS-groL. Site: TTTTTCTTGACTATTTTTGACCAA at -106 (score 6.9). Genes: groS (SDEG_2041): Heat shock protein 60 family co-chaperone GroES; groL (SDEG_2040): Heat shock protein 60 family chaperone GroEL.
- clpL. Site: TTTTGTTTGACCTTAACTGACCAA at -180 (score 6.4). Genes: clpL (SDEG_0851): ATP-dependent Clp protease, ATP-binding subunit.
